Nexus of lipid and O-Glcnac metabolism in physiology and disease
A nexus of lipid and O-Glcnac metabolism in physiology and disease. Amber Lockridge, et al. Front Endocrinol (Lausanne). 2022;13:943576. PMC9468787, F1

Lipid Control Over the O-GlcNAc Regulatory System. Protein O-GlcNAcylation (blue) is regulated by the activity or localization of the glycoslylation enzymes, O-GlcNAc Transferase (OGT) and O-GlcNAcase (OGA) through direct binding to lipid species (e.g. PIP3) or downstream of lipid sensitive proteins and miRNAs. The substrate for OGT is UDP-GlcNAc, which is synthesized through an offshoot of glycolysis (green) called the hexosamine biosynthetic pathway (HBP, purple). Lipid regulation of the HBP seems particularly focused on expression of the rate limiting enzyme GFAT and control over the metabolic fate of fructose-6-phosphate (P), which represents the divergence point between glycolysis and the HBP. Proteins (or microRNA) with an altered expression profile in obesity are indicated by asterisk (see main text for details). Orange dashed lines indicate agonistic (➔) or inhibitory (–|) relationships between lipid metabolites (e.g. Acyl-CoA) or lipid regulated species (e.g. Fatty Acid Synthase, FAS). It is important to note that UDP-GlcNAc has multiple utilizations in the cell, which might also be influenced by the regulatory relationship indicated. Post-translational modifications are not included for the sake of visual clarity. Created with BioRender.com.

Possible Homo sapiens genes, matched automatically to the figure's text: XBP1, NR4A1, FAS, OGT, OGA
Possible Mus musculus genes, matched automatically to the figure's text: Xbp1, Nr4a1, Fas, oh, Ogt, Oga
